# probable helicase (PA0799)

Organism: Pseudomonas aeruginosa PAO1
Location: Cytoplasmic
Specific function: DNA binding, ATP binding

## Gene Ontology
Function: DNA binding; ATP binding